Pulmonary epithelial injury
Key event 2085, AOP-Wiki

Level of organisation: Cellular

Part of:
- AOPs of amorphous silica nanoparticles: ROS-mediated oxidative stress increased respiratory dysfunction and diseases. (AOP 481, as key event)